Network: HCV NS5A to extrinsic apoptotic pathway
KEGG network element N00524, Homo sapiens
Type: Pathogen

Definition
NS5A -| TRADD

Steps
Step 1: NS5A inhibits TRADD.

Perturbants
K22275 (NS5A)  NS5A; HCV non-structural protein 5A

Genes
TRADD; TNFRSF1A associated via death domain (GeneID 8717)

Network maps
Apoptosis (nt06524)
Hepatocellular carcinoma (nt06263)
Hepatitis C virus (HCV) (nt06163)

Pathways
Hepatitis C (hsa05160)

Diseases
Hepatocellular carcinoma (H00048)

References
He Y et al. HCV NS5A: A Multifunctional Regulator of Cellular Pathways and Virus Replication Hepatitis C Viruses: Genomes and Molecular Biology (2006)
Majumder M et al. Hepatitis C virus NS5A protein impairs TNF-mediated hepatic apoptosis, but not by an anti-FAS antibody, in transgenic mice. Virology 294:94-105 (2002) doi:10.1006/viro.2001.1309
Lim EJ et al. Enhanced apoptosis in post-liver transplant hepatitis C: effects of virus and immunosuppressants. World J Gastroenterol 18:2172-9 (2012) doi:10.3748/wjg.v18.i18.2172
